7-cyano-7-deazaguanine biosynthesis in Methanococcus aeolicus (strain ATCC BAA-1280 / DSM 17508 / OCM 812 / Nankai-3)

Class: Purine metabolism

Member: 7-cyano-7-deazaguanine synthase, gene queC (Maeo_0772), UniProt A6UV33, EC 6.3.4.20
  7-carboxy-7-carbaguanine + NH4(+) + 2 ATP => 7-cyano-7-carbaguanine + 2 AMP + 2 diphosphate + 2 H(+) [RHEA:27982]
  7-carboxy-7-carbaguanine + ATP + H(+) => 7-carboxyadenylyl-7-carbaguanine + diphosphate [RHEA:85175]
  7-carboxyadenylyl-7-carbaguanine + NH4(+) => 7-amido-7-carbaguanine + AMP + 2 H(+) [RHEA:85179]
  7-amido-7-carbaguanine + ATP => 7-iminomethyladenylyl-7-carbaguanine + diphosphate [RHEA:85183]
  7-iminomethyladenylyl-7-carbaguanine => 7-cyano-7-carbaguanine + AMP + H(+) [RHEA:85187]
  Cofactors: Zn(2+)
  Function: Catalyzes the ATP-dependent conversion of 7-carboxy-7-deazaguanine (CDG) to 7-cyano-7-deazaguanine (preQ(0)).
  Evidence for the pathway: by sequence model
